L-tyrosine degradation III

Organisms with evidence: Saccharomyces cerevisiae
Source: MetaCyc

Identifier: PWY3O-4108
Pathway class: L-tyrosine Degradation
Expected taxonomic range: Fungi
References: PMID 1478472, 9491083, 10207060, 6763508, 13546168, 13750129, 9491082, 12902239, 15933030

Summary:
While Saccharomyces cerevisiae can utilize only a limited range of carbon sources [PMID 1478472] it can obtain its nitrogen from many different sources, including most amino acids [Large68]. The most common mechanism for retreiving the nitrogen from amino acids is transamination, using 2-oxoglutarate or other 2-oxo acids as amino acceptors. This process leaves the carbon skeleton of the amino acid intact, in the form of a 2-oxo acid. In a few cases the resulting 2-oxo acid can be directly fed into central metabolism (such as the case of L-alanine and its derived 2-keto acid, pyruvate). In most cases, though, the 2-oxo acids resulting from transamination are not intermediates of central metabolism, and are excreted from the cells after some transformation.

An important and common pathway for catabolism of amino acids by yeast is the Ehrlich pathway [Ehrlich07a]. In this pathway, following transamination of an amino acid into the corresponding 2-oxo acid, the 2-oxo acid is decarboxylated to an aldehyde. Depending on the redox status of the cells [PMID 12902239], the aldehydes can then be either reduced (by alcohol dehydrogenases) to alcohols, which are called collectively "fusel alcohols", or oxidized by aldehyde dehydrogenases to organic acids ("fusel acids") [PMID 15933030].

This pathway illustrates the Ehrlich pathway for L-tyrosine. The first reaction of this pathway can be catalyzed by both the constitutive aromatic amino acid aminotransferase I ( ARO8) and the inducible aromatic amino acid aminotransferase II ( ARO9) [PMID 6763508].

In vitro studies demonstrated that Aro9p is active with 2-oxo-3-phenylpropanoate, pyruvate, or 4-hydroxyphenylpyruvate, but not 2-oxoglutarate as the amino acceptor, while Aro8p is active with 2-oxo-3-phenylpropanoate, pyruvate, or 2-oxoglutarate [PMID 6763508].

Aro9p is induced by aromatic amino acids and is subject to nitrogen regulation [PMID 6763508, 10207060].

Steps:
1. L-tyrosine + 2-oxoglutarate <=> 3-(4-hydroxyphenyl)pyruvate + L-glutamate (EC 2.6.1.1, 2.6.1.57, 2.6.1.5, 2.6.1.27; TYROSINE-AMINOTRANSFERASE-RXN)
   enzyme: tyrosine aminotransferase [Prunella vulgaris], encoded by tat (A0A0U1ZFM1); cofactors: pyridoxal 5'-phosphate; located in cytosol
   enzyme: L-tyrosine transaminase, gene not recorded; activated by pyridoxal 5'-phosphate
   enzyme: L-tyrosine:2-oxoglutarate aminotransferase [Saccharomyces cerevisiae], encoded by ARO8 (YGL202W); cofactors: pyridoxal 5'-phosphate
   enzyme: L-tyrosine:2-oxoglutarate aminotransferase [Tapinella panuoides], encoded by atrD (B7STY2)
   enzyme: tyrosine aminotransferase [Pseudomonas aeruginosa], encoded by phhC (PA0870)
   enzyme: L-tyrosine:2-oxoglutarate aminotransferase [Saccharomyces cerevisiae], encoded by ARO9 (YHR137W)
   enzyme: L-tyrosine:2-oxoglutarate aminotransferase [Arabidopsis thaliana], encoded by TAA1 (At1g70560); located in cytoplasm
   enzyme: tyrosine aminotransferase, gene not recorded (protein subunit TAT 2); inhibited by α-aminooxy-β-phenylpropionate, (R)-3-(3,4-dihydroxyphenyl)lactate, carboxymethoxylamine
   enzyme: tyrosine aminotransferase [Homo sapiens], encoded by TAT (P17735); cofactors: pyridoxal 5'-phosphate
   enzyme: tyrosine aminotransferase [Rattus norvegicus], encoded by Tat (P04694); cofactors: pyridoxal 5'-phosphate
   enzyme: tyrosine aminotransferase [Escherichia coli], encoded by aspC (b0928); located in cytosol
   enzyme: tyrosine aminotransferase [Escherichia coli], encoded by tyrB (b4054); cofactors: pyridoxal 5'-phosphate; inhibited by 3-methyl-2-oxobutanoate, L-leucine, L-tyrosine; located in cytosol
   enzyme: tyrosine aminotransferase, gene not recorded (protein subunits of TAT1); inhibited by (R)-3-(3,4-dihydroxyphenyl)lactate, α-aminooxy-β-phenylpropionate, carboxymethoxylamine
   enzyme: tyrosine aminotransferase [Bacillus subtilis], encoded by aroJ
2. L-tyrosine + pyruvate <=> 3-(4-hydroxyphenyl)pyruvate + L-alanine (EC 2.6.1.58; RXN3O-4157)
   enzyme: L-tyrosine:pyruvate aminotransferase [Saccharomyces cerevisiae], encoded by ARO9 (YHR137W)
   enzyme: L-tyrosine:pyruvate aminotransferase [Arabidopsis thaliana], encoded by TAA1 (At1g70560); located in cytoplasm
3. 3-(4-hydroxyphenyl)pyruvate + H+ => (4-hydroxyphenyl)acetaldehyde + CO2 (EC 4.1.1.80; 4.1.1.80-RXN)
   enzyme: 4-hydroxyphenylpyruvate carboxy-lyase [Saccharomyces cerevisiae], encoded by PDC1 (YLR044C), PDC6 (YGR087C)
   enzyme: 4-hydroxyphenylpyruvate decarboxylase, gene not recorded
   follows step 1
4. H+ + (4-hydroxyphenyl)acetaldehyde + NADH => 4-tyrosol + NAD+ (EC 1.1.1.1; RXN3O-4113)
   enzyme: tyrosol dehydrogenase [Saccharomyces cerevisiae], encoded by ADH3 (YMR083W), ADH4 (YGL256W), ADH2 (YMR303C), ADH5 (YBR145W)
   enzyme: tyrosol:NAD+oxidoreductase [Saccharomyces cerevisiae], encoded by ADH1 (YOL086C)

Genes (18): tat, ARO8, atrD, phhC, ARO9, TAA1, TAT, Tat, aspC, tyrB, aroJ, PDC1, PDC6, ADH3, ADH4, ADH2, ADH1, ADH5
